MNXR177480: RXN-9481.c

Reaction: H(+) + O2 + NADPH + (1'S)-averantin = NADP(+) + (1'S,5'S)-5'-hydroxyaverantin + H2O
Mass and charge balanced.
EC numbers: 1.14.13.174 (Transferred entry: 1.14.14.116)

The same reaction in each source database:
- ModelSEED rxn25605 (RXN-9481.c; (1'S)-averantin,NADPH:O2 oxidoreductase (5'-hydroxylating)): NADPH + O2 + H+ + (1'S)-averantin = H2O + NADP + (1'S,5'S)-hydroxyaverantin
- ModelSEED rxn25606 (RXN-9481.v; (1'S)-averantin,NADPH:O2 oxidoreductase (5'-hydroxylating)): NADPH + O2 + H+ + (1'S)-averantin = H2O + NADP + (1'S,5'S)-hydroxyaverantin
